Ipronidazole (USAN/INN)
KEGG drug D04608

Properties
  Formula: C7H11N3O2
  Exact mass: 169.0851
  Mol weight: 169.18

Efficacy
  Antiprotozoal (histomonas)

Class
  Antiparasitic
  DG01884  Imidazole antiprotozoal

Classification
  Drug groups > Antiparasitic > DG01884  Imidazole antiprotozoal

Comment
  Nitroimidazole derivative

Cross-references
  CAS: 14885-29-1
  PubChem: 47206452
  ChEBI: 181451
  LigandBox: D04608
  J-GLOBAL: J3.773G
